Logic of TGFB signalling from the membrane to nucleus
Regulation of the transforming growth factor β pathway by reversible ubiquitylation. Mazin A. Al-Salihi, et al. Open Biol. 2012 May;2(5):120082. PMC3376735, Figure 1

The logic of TGFβ signalling from the membrane to nucleus. Upon ligand binding, the TGFβ/BMP receptor kinases mediate the phosphorylation of R-SMADs. R-SMADs are depicted showing their MH1/Linker/MH2 domains. This induces the association of R-SMADs with SMAD4 and their nuclear translocation. In the nucleus, the SMADs form transcription complexes with multiple cofactors and regulate the transcription of multiple target genes. Most of the known transcriptional cofactors of SMADs are indicated, although not all are described in the text.

Text mining of the figure suggests these Homo sapiens genes: CEBPB, ATF3, SMAD4, SKI
